DISC1: pathway-derived functional interactions
Reactome functional interaction network. Organism: Homo sapiens.

- DISC1 is acted on by [expression control] ATF4, ATF5.